Target: K2P2.1
Class: voltage-gated ion channel
Family: Two-pore domain potassium channels  (K2P)
Genes: human KCNK2; mouse Kcnk2; rat Kcnk2

Ligands:
- Endogenous: arachidonic acid (activator, activation; pEC50 5.0; human; studied at 1-10 µM; PMID 9687497)
- Approved drug: halothane (activator, non-selective; human; studied at 1-5 mM; PMID 10321245)
- Approved drug: isoflurane (activator; human; studied at 1-5 mM; PMID 10321245)
- Approved drug: riluzole (activator, non-selective; human)
- BL-1249 (activator; pEC50 5.3; human; PMID 30089357)
- GI‐530159 (activator; pEC50 6.1; human; PMID 29150838)
- LPS2336 (activator, activation; pEC50 4.9; human; PMID 40427633)
- ONO-2920632 (activator, activation; pEC50 5.6; human; PMID 39981749)
- chloroform (activator; human; studied at 1-5 mM; PMID 10321245)
- Cpd8l [PMID: 40040241] (inhibitor, inhibition; pIC50 6.1; rat; PMID 40040241)
- ONO-TR-772 (inhibitor, inhibition; pIC50 7.8; rat; PMID 40365404)
- norfluoxetine (inhibitor; pIC50 5.1; human; PMID 15685212)